Organism: Escherichia coli K-12 MG1655
EC: 1.1.1.17
General function: Involved in oxidation-reduction process
Specific function: D-mannitol 1-phosphate + NAD(+) = D-fructose 6-phosphate + NADH

Reactions
Fructose 6-phosphate + NADH + Hydrogen ion <=> NAD + Mannitol 1-phosphate

Pathways
glycolysis and pyruvate dehydrogenase (PW000785); Fructose and mannose metabolism (ec00051)

Metabolites
beta-D-Fructose 6-phosphate; Fructose 6-phosphate; Hydrogen ion; Mannitol 1-phosphate; NAD; NADH; Sorbitol-6-phosphate

Gene Ontology
Function: binding; catalytic activity; coenzyme binding; cofactor binding; oxidoreductase activity
Process: metabolic process; oxidation reduction

References
PMID 9278503, PMID 3135464, PMID 8300537, PMID 8899705, PMID 16738553, PMID 1964486, PMID 6384188, PMID 8041620, PMID 18723842

Protein: Mannitol-1-phosphate 5-dehydrogenase (mtlD, b3600, UniProt P09424)